Pantothenic Acid (part 5 of 6)
Ovis aries, Comparative Toxicogenomics Database, MeSH D010205

- [[Biotin co-treated with Pantothenic Acid co-treated with INS protein co-treated with Dexamethasone co-treated with 1-Methyl-3-isobutylxanthine co-treated with Rosiglitazone] results in increased susceptibility to bisphenol A] which results in decreased expression of RASGRF2 mRNA (PMID 35504463)
- [[Biotin co-treated with Pantothenic Acid co-treated with INS protein co-treated with Dexamethasone co-treated with 1-Methyl-3-isobutylxanthine co-treated with Rosiglitazone] results in increased susceptibility to bisphenol A] which results in decreased expression of RBM33 mRNA (PMID 35504463)
- [[Biotin co-treated with Pantothenic Acid co-treated with INS protein co-treated with Dexamethasone co-treated with 1-Methyl-3-isobutylxanthine co-treated with Rosiglitazone] results in increased susceptibility to bisphenol A] which results in decreased expression of RBM41 mRNA (PMID 35504463)
- [[Biotin co-treated with Pantothenic Acid co-treated with INS protein co-treated with Dexamethasone co-treated with 1-Methyl-3-isobutylxanthine co-treated with Rosiglitazone] results in increased susceptibility to bisphenol A] which results in decreased expression of RBMS3 mRNA (PMID 35504463)
- [[Biotin co-treated with Pantothenic Acid co-treated with INS protein co-treated with Dexamethasone co-treated with 1-Methyl-3-isobutylxanthine co-treated with Rosiglitazone] results in increased susceptibility to bisphenol A] which results in decreased expression of RC3H1 mRNA (PMID 35504463)
- [[Biotin co-treated with Pantothenic Acid co-treated with INS protein co-treated with Dexamethasone co-treated with 1-Methyl-3-isobutylxanthine co-treated with Rosiglitazone] results in increased susceptibility to bisphenol A] which results in decreased expression of RCAN1 mRNA (PMID 35504463)
- [[Biotin co-treated with Pantothenic Acid co-treated with INS protein co-treated with Dexamethasone co-treated with 1-Methyl-3-isobutylxanthine co-treated with Rosiglitazone] results in increased susceptibility to bisphenol A] which results in decreased expression of REL mRNA (PMID 35504463)
- [[Biotin co-treated with Pantothenic Acid co-treated with INS protein co-treated with Dexamethasone co-treated with 1-Methyl-3-isobutylxanthine co-treated with Rosiglitazone] results in increased susceptibility to bisphenol A] which results in decreased expression of RETREG1 mRNA (PMID 35504463)
- [[Biotin co-treated with Pantothenic Acid co-treated with INS protein co-treated with Dexamethasone co-treated with 1-Methyl-3-isobutylxanthine co-treated with Rosiglitazone] results in increased susceptibility to bisphenol A] which results in decreased expression of RFFL mRNA (PMID 35504463)
- [[Biotin co-treated with Pantothenic Acid co-treated with INS protein co-treated with Dexamethasone co-treated with 1-Methyl-3-isobutylxanthine co-treated with Rosiglitazone] results in increased susceptibility to bisphenol A] which results in decreased expression of RFLNB mRNA (PMID 35504463)
- [[Biotin co-treated with Pantothenic Acid co-treated with INS protein co-treated with Dexamethasone co-treated with 1-Methyl-3-isobutylxanthine co-treated with Rosiglitazone] results in increased susceptibility to bisphenol A] which results in decreased expression of RFX3 mRNA (PMID 35504463)
- [[Biotin co-treated with Pantothenic Acid co-treated with INS protein co-treated with Dexamethasone co-treated with 1-Methyl-3-isobutylxanthine co-treated with Rosiglitazone] results in increased susceptibility to bisphenol A] which results in decreased expression of RHBDF2 mRNA (PMID 35504463)
- [[Biotin co-treated with Pantothenic Acid co-treated with INS protein co-treated with Dexamethasone co-treated with 1-Methyl-3-isobutylxanthine co-treated with Rosiglitazone] results in increased susceptibility to bisphenol A] which results in decreased expression of RHOB mRNA (PMID 35504463)
- [[Biotin co-treated with Pantothenic Acid co-treated with INS protein co-treated with Dexamethasone co-treated with 1-Methyl-3-isobutylxanthine co-treated with Rosiglitazone] results in increased susceptibility to bisphenol A] which results in decreased expression of RICTOR mRNA (PMID 35504463)
- [[Biotin co-treated with Pantothenic Acid co-treated with INS protein co-treated with Dexamethasone co-treated with 1-Methyl-3-isobutylxanthine co-treated with Rosiglitazone] results in increased susceptibility to bisphenol A] which results in decreased expression of RIPOR2 mRNA (PMID 35504463)
- [[Biotin co-treated with Pantothenic Acid co-treated with INS protein co-treated with Dexamethasone co-treated with 1-Methyl-3-isobutylxanthine co-treated with Rosiglitazone] results in increased susceptibility to bisphenol A] which results in decreased expression of RNF150 mRNA (PMID 35504463)
- [[Biotin co-treated with Pantothenic Acid co-treated with INS protein co-treated with Dexamethasone co-treated with 1-Methyl-3-isobutylxanthine co-treated with Rosiglitazone] results in increased susceptibility to bisphenol A] which results in decreased expression of RPS6KA6 mRNA (PMID 35504463)
- [[Biotin co-treated with Pantothenic Acid co-treated with INS protein co-treated with Dexamethasone co-treated with 1-Methyl-3-isobutylxanthine co-treated with Rosiglitazone] results in increased susceptibility to bisphenol A] which results in decreased expression of RSPH1 mRNA (PMID 35504463)
- [[Biotin co-treated with Pantothenic Acid co-treated with INS protein co-treated with Dexamethasone co-treated with 1-Methyl-3-isobutylxanthine co-treated with Rosiglitazone] results in increased susceptibility to bisphenol A] which results in decreased expression of S100A1 mRNA (PMID 35504463)
- [[Biotin co-treated with Pantothenic Acid co-treated with INS protein co-treated with Dexamethasone co-treated with 1-Methyl-3-isobutylxanthine co-treated with Rosiglitazone] results in increased susceptibility to bisphenol A] which results in decreased expression of S1PR3 mRNA (PMID 35504463)
- [[Biotin co-treated with Pantothenic Acid co-treated with INS protein co-treated with Dexamethasone co-treated with 1-Methyl-3-isobutylxanthine co-treated with Rosiglitazone] results in increased susceptibility to bisphenol A] which results in decreased expression of SCN9A mRNA (PMID 35504463)
- [[Biotin co-treated with Pantothenic Acid co-treated with INS protein co-treated with Dexamethasone co-treated with 1-Methyl-3-isobutylxanthine co-treated with Rosiglitazone] results in increased susceptibility to bisphenol A] which results in decreased expression of SCUBE3 mRNA (PMID 35504463)
- [[Biotin co-treated with Pantothenic Acid co-treated with INS protein co-treated with Dexamethasone co-treated with 1-Methyl-3-isobutylxanthine co-treated with Rosiglitazone] results in increased susceptibility to bisphenol A] which results in decreased expression of SEL1L mRNA (PMID 35504463)
- [[Biotin co-treated with Pantothenic Acid co-treated with INS protein co-treated with Dexamethasone co-treated with 1-Methyl-3-isobutylxanthine co-treated with Rosiglitazone] results in increased susceptibility to bisphenol A] which results in decreased expression of SEMA3A mRNA (PMID 35504463)
- [[Biotin co-treated with Pantothenic Acid co-treated with INS protein co-treated with Dexamethasone co-treated with 1-Methyl-3-isobutylxanthine co-treated with Rosiglitazone] results in increased susceptibility to bisphenol A] which results in decreased expression of SEMA4D mRNA (PMID 35504463)
- [[Biotin co-treated with Pantothenic Acid co-treated with INS protein co-treated with Dexamethasone co-treated with 1-Methyl-3-isobutylxanthine co-treated with Rosiglitazone] results in increased susceptibility to bisphenol A] which results in decreased expression of SEMA5A mRNA (PMID 35504463)
- [[Biotin co-treated with Pantothenic Acid co-treated with INS protein co-treated with Dexamethasone co-treated with 1-Methyl-3-isobutylxanthine co-treated with Rosiglitazone] results in increased susceptibility to bisphenol A] which results in decreased expression of SEMA6A mRNA (PMID 35504463)
- [[Biotin co-treated with Pantothenic Acid co-treated with INS protein co-treated with Dexamethasone co-treated with 1-Methyl-3-isobutylxanthine co-treated with Rosiglitazone] results in increased susceptibility to bisphenol A] which results in decreased expression of SEMA6D mRNA (PMID 35504463)
- [[Biotin co-treated with Pantothenic Acid co-treated with INS protein co-treated with Dexamethasone co-treated with 1-Methyl-3-isobutylxanthine co-treated with Rosiglitazone] results in increased susceptibility to bisphenol A] which results in decreased expression of SERINC2 mRNA (PMID 35504463)
- [[Biotin co-treated with Pantothenic Acid co-treated with INS protein co-treated with Dexamethasone co-treated with 1-Methyl-3-isobutylxanthine co-treated with Rosiglitazone] results in increased susceptibility to bisphenol A] which results in decreased expression of SERPINB1 mRNA (PMID 35504463)
- [[Biotin co-treated with Pantothenic Acid co-treated with INS protein co-treated with Dexamethasone co-treated with 1-Methyl-3-isobutylxanthine co-treated with Rosiglitazone] results in increased susceptibility to bisphenol A] which results in decreased expression of SERPINF2 mRNA (PMID 35504463)
- [[Biotin co-treated with Pantothenic Acid co-treated with INS protein co-treated with Dexamethasone co-treated with 1-Methyl-3-isobutylxanthine co-treated with Rosiglitazone] results in increased susceptibility to bisphenol A] which results in decreased expression of SESN3 mRNA (PMID 35504463)
- [[Biotin co-treated with Pantothenic Acid co-treated with INS protein co-treated with Dexamethasone co-treated with 1-Methyl-3-isobutylxanthine co-treated with Rosiglitazone] results in increased susceptibility to bisphenol A] which results in decreased expression of SETBP1 mRNA (PMID 35504463)
- [[Biotin co-treated with Pantothenic Acid co-treated with INS protein co-treated with Dexamethasone co-treated with 1-Methyl-3-isobutylxanthine co-treated with Rosiglitazone] results in increased susceptibility to bisphenol A] which results in decreased expression of SFMBT2 mRNA (PMID 35504463)
- [[Biotin co-treated with Pantothenic Acid co-treated with INS protein co-treated with Dexamethasone co-treated with 1-Methyl-3-isobutylxanthine co-treated with Rosiglitazone] results in increased susceptibility to bisphenol A] which results in decreased expression of SGCD mRNA (PMID 35504463)
- [[Biotin co-treated with Pantothenic Acid co-treated with INS protein co-treated with Dexamethasone co-treated with 1-Methyl-3-isobutylxanthine co-treated with Rosiglitazone] results in increased susceptibility to bisphenol A] which results in decreased expression of SHROOM4 mRNA (PMID 35504463)
- [[Biotin co-treated with Pantothenic Acid co-treated with INS protein co-treated with Dexamethasone co-treated with 1-Methyl-3-isobutylxanthine co-treated with Rosiglitazone] results in increased susceptibility to bisphenol A] which results in decreased expression of SKIL mRNA (PMID 35504463)
- [[Biotin co-treated with Pantothenic Acid co-treated with INS protein co-treated with Dexamethasone co-treated with 1-Methyl-3-isobutylxanthine co-treated with Rosiglitazone] results in increased susceptibility to bisphenol A] which results in decreased expression of SLC16A3 mRNA (PMID 35504463)
- [[Biotin co-treated with Pantothenic Acid co-treated with INS protein co-treated with Dexamethasone co-treated with 1-Methyl-3-isobutylxanthine co-treated with Rosiglitazone] results in increased susceptibility to bisphenol A] which results in decreased expression of SLC17A9 mRNA (PMID 35504463)
- [[Biotin co-treated with Pantothenic Acid co-treated with INS protein co-treated with Dexamethasone co-treated with 1-Methyl-3-isobutylxanthine co-treated with Rosiglitazone] results in increased susceptibility to bisphenol A] which results in decreased expression of SLC1A2 mRNA (PMID 35504463)
- [[Biotin co-treated with Pantothenic Acid co-treated with INS protein co-treated with Dexamethasone co-treated with 1-Methyl-3-isobutylxanthine co-treated with Rosiglitazone] results in increased susceptibility to bisphenol A] which results in decreased expression of SLC29A1 mRNA (PMID 35504463)
- [[Biotin co-treated with Pantothenic Acid co-treated with INS protein co-treated with Dexamethasone co-treated with 1-Methyl-3-isobutylxanthine co-treated with Rosiglitazone] results in increased susceptibility to bisphenol A] which results in decreased expression of SLC2A13 mRNA (PMID 35504463)
- [[Biotin co-treated with Pantothenic Acid co-treated with INS protein co-treated with Dexamethasone co-treated with 1-Methyl-3-isobutylxanthine co-treated with Rosiglitazone] results in increased susceptibility to bisphenol A] which results in decreased expression of SLC2A1 mRNA (PMID 35504463)
- [[Biotin co-treated with Pantothenic Acid co-treated with INS protein co-treated with Dexamethasone co-treated with 1-Methyl-3-isobutylxanthine co-treated with Rosiglitazone] results in increased susceptibility to bisphenol A] which results in decreased expression of SLC34A2 mRNA (PMID 35504463)
- [[Biotin co-treated with Pantothenic Acid co-treated with INS protein co-treated with Dexamethasone co-treated with 1-Methyl-3-isobutylxanthine co-treated with Rosiglitazone] results in increased susceptibility to bisphenol A] which results in decreased expression of SLC38A1 mRNA (PMID 35504463)
- [[Biotin co-treated with Pantothenic Acid co-treated with INS protein co-treated with Dexamethasone co-treated with 1-Methyl-3-isobutylxanthine co-treated with Rosiglitazone] results in increased susceptibility to bisphenol A] which results in decreased expression of SLC38A3 mRNA (PMID 35504463)
- [[Biotin co-treated with Pantothenic Acid co-treated with INS protein co-treated with Dexamethasone co-treated with 1-Methyl-3-isobutylxanthine co-treated with Rosiglitazone] results in increased susceptibility to bisphenol A] which results in decreased expression of SLC38A5 mRNA (PMID 35504463)
- [[Biotin co-treated with Pantothenic Acid co-treated with INS protein co-treated with Dexamethasone co-treated with 1-Methyl-3-isobutylxanthine co-treated with Rosiglitazone] results in increased susceptibility to bisphenol A] which results in decreased expression of SLC4A11 mRNA (PMID 35504463)
- [[Biotin co-treated with Pantothenic Acid co-treated with INS protein co-treated with Dexamethasone co-treated with 1-Methyl-3-isobutylxanthine co-treated with Rosiglitazone] results in increased susceptibility to bisphenol A] which results in decreased expression of SLC4A7 mRNA (PMID 35504463)
- [[Biotin co-treated with Pantothenic Acid co-treated with INS protein co-treated with Dexamethasone co-treated with 1-Methyl-3-isobutylxanthine co-treated with Rosiglitazone] results in increased susceptibility to bisphenol A] which results in decreased expression of SLC5A3 mRNA (PMID 35504463)
- [[Biotin co-treated with Pantothenic Acid co-treated with INS protein co-treated with Dexamethasone co-treated with 1-Methyl-3-isobutylxanthine co-treated with Rosiglitazone] results in increased susceptibility to bisphenol A] which results in decreased expression of SLC6A6 mRNA (PMID 35504463)
- [[Biotin co-treated with Pantothenic Acid co-treated with INS protein co-treated with Dexamethasone co-treated with 1-Methyl-3-isobutylxanthine co-treated with Rosiglitazone] results in increased susceptibility to bisphenol A] which results in decreased expression of SLC7A11 mRNA (PMID 35504463)
- [[Biotin co-treated with Pantothenic Acid co-treated with INS protein co-treated with Dexamethasone co-treated with 1-Methyl-3-isobutylxanthine co-treated with Rosiglitazone] results in increased susceptibility to bisphenol A] which results in decreased expression of SLC7A2 mRNA (PMID 35504463)
- [[Biotin co-treated with Pantothenic Acid co-treated with INS protein co-treated with Dexamethasone co-treated with 1-Methyl-3-isobutylxanthine co-treated with Rosiglitazone] results in increased susceptibility to bisphenol A] which results in decreased expression of SLC7A7 mRNA (PMID 35504463)
- [[Biotin co-treated with Pantothenic Acid co-treated with INS protein co-treated with Dexamethasone co-treated with 1-Methyl-3-isobutylxanthine co-treated with Rosiglitazone] results in increased susceptibility to bisphenol A] which results in decreased expression of SLC9A7 mRNA (PMID 35504463)
- [[Biotin co-treated with Pantothenic Acid co-treated with INS protein co-treated with Dexamethasone co-treated with 1-Methyl-3-isobutylxanthine co-treated with Rosiglitazone] results in increased susceptibility to bisphenol A] which results in decreased expression of SLCO1A2 mRNA (PMID 35504463)
- [[Biotin co-treated with Pantothenic Acid co-treated with INS protein co-treated with Dexamethasone co-treated with 1-Methyl-3-isobutylxanthine co-treated with Rosiglitazone] results in increased susceptibility to bisphenol A] which results in decreased expression of SLIT2 mRNA (PMID 35504463)
- [[Biotin co-treated with Pantothenic Acid co-treated with INS protein co-treated with Dexamethasone co-treated with 1-Methyl-3-isobutylxanthine co-treated with Rosiglitazone] results in increased susceptibility to bisphenol A] which results in decreased expression of SLITRK2 mRNA (PMID 35504463)
- [[Biotin co-treated with Pantothenic Acid co-treated with INS protein co-treated with Dexamethasone co-treated with 1-Methyl-3-isobutylxanthine co-treated with Rosiglitazone] results in increased susceptibility to bisphenol A] which results in decreased expression of SMAD3 mRNA (PMID 35504463)
- [[Biotin co-treated with Pantothenic Acid co-treated with INS protein co-treated with Dexamethasone co-treated with 1-Methyl-3-isobutylxanthine co-treated with Rosiglitazone] results in increased susceptibility to bisphenol A] which results in decreased expression of SMG1 mRNA (PMID 35504463)
- [[Biotin co-treated with Pantothenic Acid co-treated with INS protein co-treated with Dexamethasone co-treated with 1-Methyl-3-isobutylxanthine co-treated with Rosiglitazone] results in increased susceptibility to bisphenol A] which results in decreased expression of SMURF1 mRNA (PMID 35504463)
- [[Biotin co-treated with Pantothenic Acid co-treated with INS protein co-treated with Dexamethasone co-treated with 1-Methyl-3-isobutylxanthine co-treated with Rosiglitazone] results in increased susceptibility to bisphenol A] which results in decreased expression of SOCS3 mRNA (PMID 35504463)
- [[Biotin co-treated with Pantothenic Acid co-treated with INS protein co-treated with Dexamethasone co-treated with 1-Methyl-3-isobutylxanthine co-treated with Rosiglitazone] results in increased susceptibility to bisphenol A] which results in decreased expression of SORCS2 mRNA (PMID 35504463)
- [[Biotin co-treated with Pantothenic Acid co-treated with INS protein co-treated with Dexamethasone co-treated with 1-Methyl-3-isobutylxanthine co-treated with Rosiglitazone] results in increased susceptibility to bisphenol A] which results in decreased expression of SORT1 mRNA (PMID 35504463)
- [[Biotin co-treated with Pantothenic Acid co-treated with INS protein co-treated with Dexamethasone co-treated with 1-Methyl-3-isobutylxanthine co-treated with Rosiglitazone] results in increased susceptibility to bisphenol A] which results in decreased expression of SPATA17 mRNA (PMID 35504463)
- [[Biotin co-treated with Pantothenic Acid co-treated with INS protein co-treated with Dexamethasone co-treated with 1-Methyl-3-isobutylxanthine co-treated with Rosiglitazone] results in increased susceptibility to bisphenol A] which results in decreased expression of SPNS2 mRNA (PMID 35504463)
- [[Biotin co-treated with Pantothenic Acid co-treated with INS protein co-treated with Dexamethasone co-treated with 1-Methyl-3-isobutylxanthine co-treated with Rosiglitazone] results in increased susceptibility to bisphenol A] which results in decreased expression of SPTBN2 mRNA (PMID 35504463)
- [[Biotin co-treated with Pantothenic Acid co-treated with INS protein co-treated with Dexamethasone co-treated with 1-Methyl-3-isobutylxanthine co-treated with Rosiglitazone] results in increased susceptibility to bisphenol A] which results in decreased expression of SPTLC3 mRNA (PMID 35504463)
- [[Biotin co-treated with Pantothenic Acid co-treated with INS protein co-treated with Dexamethasone co-treated with 1-Methyl-3-isobutylxanthine co-treated with Rosiglitazone] results in increased susceptibility to bisphenol A] which results in decreased expression of SRFBP1 mRNA (PMID 35504463)
- [[Biotin co-treated with Pantothenic Acid co-treated with INS protein co-treated with Dexamethasone co-treated with 1-Methyl-3-isobutylxanthine co-treated with Rosiglitazone] results in increased susceptibility to bisphenol A] which results in decreased expression of STAR mRNA (PMID 35504463)
- [[Biotin co-treated with Pantothenic Acid co-treated with INS protein co-treated with Dexamethasone co-treated with 1-Methyl-3-isobutylxanthine co-treated with Rosiglitazone] results in increased susceptibility to bisphenol A] which results in decreased expression of STOM mRNA (PMID 35504463)
- [[Biotin co-treated with Pantothenic Acid co-treated with INS protein co-treated with Dexamethasone co-treated with 1-Methyl-3-isobutylxanthine co-treated with Rosiglitazone] results in increased susceptibility to bisphenol A] which results in decreased expression of STON2 mRNA (PMID 35504463)
- [[Biotin co-treated with Pantothenic Acid co-treated with INS protein co-treated with Dexamethasone co-treated with 1-Methyl-3-isobutylxanthine co-treated with Rosiglitazone] results in increased susceptibility to bisphenol A] which results in decreased expression of SURF6 mRNA (PMID 35504463)
- [[Biotin co-treated with Pantothenic Acid co-treated with INS protein co-treated with Dexamethasone co-treated with 1-Methyl-3-isobutylxanthine co-treated with Rosiglitazone] results in increased susceptibility to bisphenol A] which results in decreased expression of SUSD1 mRNA (PMID 35504463)
- [[Biotin co-treated with Pantothenic Acid co-treated with INS protein co-treated with Dexamethasone co-treated with 1-Methyl-3-isobutylxanthine co-treated with Rosiglitazone] results in increased susceptibility to bisphenol A] which results in decreased expression of SUSD5 mRNA (PMID 35504463)
- [[Biotin co-treated with Pantothenic Acid co-treated with INS protein co-treated with Dexamethasone co-treated with 1-Methyl-3-isobutylxanthine co-treated with Rosiglitazone] results in increased susceptibility to bisphenol A] which results in decreased expression of SYNJ2 mRNA (PMID 35504463)
- [[Biotin co-treated with Pantothenic Acid co-treated with INS protein co-treated with Dexamethasone co-treated with 1-Methyl-3-isobutylxanthine co-treated with Rosiglitazone] results in increased susceptibility to bisphenol A] which results in decreased expression of SYNPO2 mRNA (PMID 35504463)
- [[Biotin co-treated with Pantothenic Acid co-treated with INS protein co-treated with Dexamethasone co-treated with 1-Methyl-3-isobutylxanthine co-treated with Rosiglitazone] results in increased susceptibility to bisphenol A] which results in decreased expression of SYT1 mRNA (PMID 35504463)
- [[Biotin co-treated with Pantothenic Acid co-treated with INS protein co-treated with Dexamethasone co-treated with 1-Methyl-3-isobutylxanthine co-treated with Rosiglitazone] results in increased susceptibility to bisphenol A] which results in decreased expression of TANC2 mRNA (PMID 35504463)
- [[Biotin co-treated with Pantothenic Acid co-treated with INS protein co-treated with Dexamethasone co-treated with 1-Methyl-3-isobutylxanthine co-treated with Rosiglitazone] results in increased susceptibility to bisphenol A] which results in decreased expression of TAOK1 mRNA (PMID 35504463)
- [[Biotin co-treated with Pantothenic Acid co-treated with INS protein co-treated with Dexamethasone co-treated with 1-Methyl-3-isobutylxanthine co-treated with Rosiglitazone] results in increased susceptibility to bisphenol A] which results in decreased expression of TCN2 mRNA (PMID 35504463)
- [[Biotin co-treated with Pantothenic Acid co-treated with INS protein co-treated with Dexamethasone co-treated with 1-Methyl-3-isobutylxanthine co-treated with Rosiglitazone] results in increased susceptibility to bisphenol A] which results in decreased expression of TEAD1 mRNA (PMID 35504463)
- [[Biotin co-treated with Pantothenic Acid co-treated with INS protein co-treated with Dexamethasone co-treated with 1-Methyl-3-isobutylxanthine co-treated with Rosiglitazone] results in increased susceptibility to bisphenol A] which results in decreased expression of TENM3 mRNA (PMID 35504463)
- [[Biotin co-treated with Pantothenic Acid co-treated with INS protein co-treated with Dexamethasone co-treated with 1-Methyl-3-isobutylxanthine co-treated with Rosiglitazone] results in increased susceptibility to bisphenol A] which results in decreased expression of TET3 mRNA (PMID 35504463)
- [[Biotin co-treated with Pantothenic Acid co-treated with INS protein co-treated with Dexamethasone co-treated with 1-Methyl-3-isobutylxanthine co-treated with Rosiglitazone] results in increased susceptibility to bisphenol A] which results in decreased expression of TGFBI mRNA (PMID 35504463)
- [[Biotin co-treated with Pantothenic Acid co-treated with INS protein co-treated with Dexamethasone co-treated with 1-Methyl-3-isobutylxanthine co-treated with Rosiglitazone] results in increased susceptibility to bisphenol A] which results in decreased expression of THSD7A mRNA (PMID 35504463)
- [[Biotin co-treated with Pantothenic Acid co-treated with INS protein co-treated with Dexamethasone co-treated with 1-Methyl-3-isobutylxanthine co-treated with Rosiglitazone] results in increased susceptibility to bisphenol A] which results in decreased expression of TIAM2 mRNA (PMID 35504463)
- [[Biotin co-treated with Pantothenic Acid co-treated with INS protein co-treated with Dexamethasone co-treated with 1-Methyl-3-isobutylxanthine co-treated with Rosiglitazone] results in increased susceptibility to bisphenol A] which results in decreased expression of TIMP1 mRNA (PMID 35504463)
- [[Biotin co-treated with Pantothenic Acid co-treated with INS protein co-treated with Dexamethasone co-treated with 1-Methyl-3-isobutylxanthine co-treated with Rosiglitazone] results in increased susceptibility to bisphenol A] which results in decreased expression of TINAGL1 mRNA (PMID 35504463)
